Caption: General representation of the biosynthetic pathway of anthocyanins, specifically pelargonidin (18), cyanidin (5), and delphinidin (19), modified from []. The intermediate compounds consist of naringenin chalcone (11), naringenin (7), dihydrokaempferol (12), dihydroquercetin (13), dihydromyricetin (14), leucopelargonidin (15), leucocyanidin (16), and leucodelphinidin (17). Catalysts are acetyl-CoA carboxylase (ACCase), phenylalanine ammonia-lyase (PAL), cinnamate 4-hydroxylase (C4H), 4-coumarate:CoA ligase (4CL), chalcone synthase (CHS), calcone isornerase (CHE), flavanone 3-hydroxylase (F3H), flavonoid 3′-hydroxylase (F3′H), flavonoid 3′,5′-hydroxylase (F3′5′H), dihydroflavonol 4-reductase (DFR), anthocyanidin synthase (ANS), flavonoid 3-O-glucosyltransferase (3-GT), anthocyanin acyltransferase (AAT), and anthocyanin rnalonyltranferase (MAT).
Paper: Recent Advances in Anthocyanin Analysis and Characterization. Cara R. Welch, et al. Curr Anal Chem. ;4(2):75-101. PMC2783603, F4
Pathway figure: General representation of the biosynthetic pathway of anthocyanins, specifically pelargonidin (18), cyanidin (5), and delphinidin (19), modified from
